# Cav1 (caveolin 1, caveolae protein)

Organism: Mus musculus
Source: PhosphoSitePlus regulatory sites

Modified sites with a known effect (2):
- Y14 phosphorylation: VDSEGHLyTVPIREQ | function: molecular association, regulation; intracellular localization | process: endocytosis, induced; carcinogenesis, induced; cell motility, induced; cell growth, induced; cell differentiation, induced; cell adhesion, altered | protein binding: RHOA (induced) | PMID 16113676; 16943184; 21829547; 26159107; 28805811; 32152405; 35740528; 37419919; 38069269
- K176 ubiquitylation: NIRISTQkEI_____ | function: molecular association, regulation | process: carcinogenesis, inhibited | protein binding: ABCB1B (induced); caveolin-1 (induced) | note: Caveolin1 oligomerization induced | PMID 26843476

Protein type: Adaptor/scaffold; Motility/polarity/chemotaxis; Nuclear receptor co-regulator
UniProt: P49817
